Pathway: methylglyoxal degradation
Organism: Yersinia pestis

Class: Secondary metabolite metabolism

Sub-pathway: (R)-lactate from methylglyoxal
Step 2 of 2: Hydroxyacylglutathione hydrolase, gene gloB (YPO1079), UniProt Q0WHW5, EC 3.1.2.6
  an S-(2-hydroxyacyl)glutathione + H2O = a 2-hydroxy carboxylate + glutathione + H(+) [RHEA:21864]
  Cofactors: Zn(2+)
  Function: Thiolesterase that catalyzes the hydrolysis of S-D-lactoyl-glutathione to form glutathione and D-lactic acid.
  Evidence for the pathway: by sequence model
